Target: ASCL2
Organism: Homo sapiens
Identifier: Q99929
Protein name: Achaete-scute homolog 2

Regulation collected from pathway and interaction resources:
- HES1 (Transcription factor HES-1) represses transcription of ASCL2 [ExTRI, NTNU.Curated; PMID 18410734]
- MYC (Myc proto-oncogene protein) induces transcription of ASCL2 [DoRothEA-A, HTRI, HTRIdb, RegNetwork, TRED, DoRothEA confidence A; PMID 12695333]
- USF1 (Upstream stimulatory factor 1) represses transcription of ASCL2 [TRRUST, DoRothEA confidence D; PMID 12917334]
- USF2 (Upstream stimulatory factor 2) represses transcription of ASCL2 [TRRUST, DoRothEA confidence D; PMID 12917334]

Intercellular roles and location: intracellular